Reaction class: C8y-C8y:*-*:C8y+N4x+O5x-C8y+N5x+O2a; N4x-N5x:*-*:C8y+C8y-C8y+C8y; O5x-O2a:*-C1a:C8y-C8y
KEGG reaction class RC03122 (atom-type changes at the reaction centre, the different atoms and the matched atoms)

Substrate-product pairs:
DNA containing 6-O-methylguanine / DNA containing guanine

Reactions:
DNA containing 6-O-methylguanine + [Protein]-L-cysteine <=> Protein S-methyl-L-cysteine + DNA containing guanine (R04314)
